Automatic matches of the figure's words to Homo sapiens gene names (unchecked): TLR3, MAVS, TBK1, IRF3

Caption: Overview of innate immunity against RNA viruses in mammals. Viral infection of mammalian host cells is detected by the cell’s recognition of virus-derived double-stranded RNA (dsRNA), which initiates two distinct signaling pathways (TLR-3 and RLR). Although these two pathways differ with respect to their initiating stimuli and downstream effectors, they converge at the point of transcriptional activation (NF-κB or IRF-3/7), resulting in the rapid production of type I interferons and proinflammatory cytokines. Mitochondrial antiviral immunity depends on activation of the RLR signaling pathway.
Paper: Mitochondria and antiviral innate immunity. Takumi Koshiba, et al. Int J Biochem Mol Biol. 2011;2(3):257-262. PMC3193288, Figure 1
Pathway figure: Innate immunity against RNA viruses in mammals
